# hsa-miR-21-3p

Organism: Mus musculus
Source: miRTarBase
Content: experimentally tested microRNA to target interactions; genes are those of the organism named

Weak evidence from HITS-CLIP聽, PMID 24038734 (2):
- Clasp1 (CLIP associating protein 1)
- Map1b (microtubule-associated protein 1B)
